Possible Homo sapiens genes, matched automatically to the figure's text: PINK1, HIF3A, PRKN

Caption: The PINK1-Parkin pathway regulates mitochondrial apoptosis by the breakdown of IPAS. In healthy neurons, IPAS Thr12 is phosphorylated by PINK1. This phosphorylation may induce conformational changes in IPAS to make the C-terminal region accessible to Parkin, and Parkin ubiquitinates IPAS for proteasomal degradation (left). IPAS is strongly induced in dopaminergic neurons of SNpc following administration of MPTP, and accumulating IPAS induces apoptosis in the neurons (right). bHLH, basic helix–loop–helix motif; PAS like, PAS-like domain; Ub, ubiquitin; MPP+, 1-methyl-4-phenylpyridinium
Paper: Inhibitory PAS domain protein is a substrate of PINK1 and Parkin and mediates cell death in a Parkinson's disease model. S Kasai, et al. Cell Death Dis. 2015 Sep;6(9):e1886. PMC4650440, F1
Pathway figure: The PINK1-Parkin pathway regulates mitochondrial apoptosis by the breakdown of IPAS
